methylglyoxal degradation VIII

Organisms with evidence: Saccharomyces cerevisiae, Escherichia coli str. K-12 substr. MG1655, Pseudomonas putida, Homo sapiens, Arabidopsis thaliana
Source: MetaCyc

Reaction steps:
1. methylglyoxal + glutathione <=> (R)-S-lactoylglutathione (EC 4.4.1.5; GLYOXI-RXN)
   enzyme: glyoxalase I [Saccharomyces cerevisiae], encoded by glo1 (YML004C); activated by Zn2+ (allosteric)
   enzyme: glyoxalase I [Escherichia coli], encoded by gloA (b1651); cofactors: Ni2+; located in cytosol
   enzyme: glyoxalase I [Pseudomonas putida], encoded by gloA (P16635)
   enzyme: glyoxalase I [Pseudomonas putida], encoded by gloA (P16635); activated by Zn2+ (allosteric)
2. (R)-S-lactoylglutathione + H2O => H+ + glutathione + (R)-lactate (EC 3.1.2.6; GLYOXII-RXN)
   enzyme: hydroxyacylglutathione hydrolase [Escherichia coli], encoded by gloC (b0927), gloB (b0212); cofactors: Zn2+; inhibited by Cu2+; located in cytosol
   enzyme: S-lactoylglutathione hydrolase [Escherichia coli], encoded by yeiG (b2154); located in cytosol
   enzyme: glyoxalase II (cytoplasmic) [Saccharomyces cerevisiae], encoded by glo2 (YDR272W); activated by Zn2+ (allosteric); located in cytoplasm
3. (R)-lactate + 2 oxidized c-type cytochrome <=> pyruvate + 2 reduced c-type cytochrome + 2 H+ (EC 1.1.2.4; D-LACTATE-DEHYDROGENASE-CYTOCHROME-RXN)
   enzyme: D-lactate dehydrogenase (cytochrome) [Homo sapiens], encoded by LDHD (Q86WU2); cofactors: FAD; located in mitochondrial inner membrane
   enzyme: lactate dehydrogenase [Arabidopsis thaliana], encoded by AT5G06580 (At5g06580)

Genes (8): glo1, gloA, gloC, yeiG, glo2, gloB, LDHD, AT5G06580

Identifier: PWY-5386-1
Synonyms: glyoxalase pathway; methylglyoxal catabolism
Pathway class: Aldehyde Degradation; Methylglyoxal Detoxification
Expected taxonomic range: Fungi
Key reactions: D-lactate dehydrogenase (cytochrome)
